12-ethyl-8-propylbacteriochlorophyllide d (cpd32578) in ModelSEED biochemistry

formula C35H37MgN4O4, charge -1, mass 600.999; SMILES CCCC1=C(C)C2=Cc3c([C@@H](C)O)c(C)c4[n]3[Mg]35<-[N]2=C1C=c1c(CC)c2c([n]13)=C(CC2=O)C1=[N]->5C(=C4)[C@@H](C)[C@@H]1CCC(=O)[O-]

MetaCyc CPD-18846

Consumed in:
- 12-ethyl-8-propylbacteriochlorophyllide d <=> H2O + 12-ethyl-8-propyl-3-vinylbacteriochlorophyllide d (rxn44429)
- S-Adenosyl-L-methionine + 12-ethyl-8-propylbacteriochlorophyllide d <=> S-Adenosyl-homocysteine + H+ + 12-ethyl-8-propylbacteriochlorophyllide c (rxn46949)
- H+ + Farnesyldiphosphate + 12-ethyl-8-propylbacteriochlorophyllide d <=> PPi + 12-ethyl-8-propylbacteriochlorophyll d (rxn47681)